# G1-specific transcription factors activator MSA2
KEGG ortholog K21629
Symbol: MSA2

[Functional classification]
KEGG Orthology (KO) > Not Included in Pathway or Brite > Unclassified: genetic information processing > Transcription

[Genes in model organisms]
Saccharomyces cerevisiae (budding yeast): MSA2

[References]
Ashe M et al. The SBF- and MBF-associated protein Msa1 is required for proper timing of G1-specific transcription in Saccharomyces cerevisiae. J Biol Chem 283:6040-9 (2008) PMID:18160399
van der Felden J et al. The transcription factors Tec1 and Ste12 interact with coregulators Msa1 and Msa2 to activate adhesion and multicellular development. Mol Cell Biol 34:2283-93 (2014) PMID:24732795
